cyanidin 3-O-(6-O-glucosyl-2-O-xylosylgalactoside) 6'''-O-hydroxycinnamoyltransferase
Rhea reaction RHEA:35399

Enzyme classification: EC 2.3.1.213, cyanidin 3-O-(6-O-glucosyl-2-O-xylosylgalactoside) 6'''-O-hydroxycinnamoyltransferase
Equation: cyanidin 3-O-(6-O-glucosyl-2-O-xylosylgalactoside) betaine + 1-O-[(E)-4-coumaroyl]-beta-D-glucose = cyanidin 3-O-[6-O-(6-O-4-hydroxycinnamoyl-beta-D-glucosyl)-2-O-beta-D-xylosyl-beta-D-galactoside] + beta-D-glucose + H(+)
Left side:
- cyanidin 3-O-(6-O-glucosyl-2-O-xylosylgalactoside) betaine: CHEBI:77771; formula C32H38O20, charge 0; SMILES [O-]c1cc(O)cc2[o+]c(-c3ccc(O)c(O)c3)c(O[C@@H]3O[C@H](CO[C@@H]4O[C@H](CO)[C@@H](O)[C@H](O)[C@H]4O)[C@H](O)[C@H](O)[C@H]3O[C@@H]3OC[C@@H](O)[C@H](O)[C@H]3O)cc12
- 1-O-[(E)-4-coumaroyl]-beta-D-glucose [1-O-(4-coumaroyl)-β-D-glucose]: CHEBI:71498; formula C15H18O8, charge 0; SMILES O=C(/C=C/c1ccc(O)cc1)O[C@@H]1O[C@H](CO)[C@@H](O)[C@H](O)[C@H]1O
Right side:
- cyanidin 3-O-[6-O-(6-O-4-hydroxycinnamoyl-beta-D-glucosyl)-2-O-beta-D-xylosyl-beta-D-galactoside] [cyanidin 3-O-{6-O-[6-O-(4-coumaroyl)-β-D-glucosyl]-2-O-β-D-xylosyl-β-D-galactoside}(1−)]: CHEBI:77931; formula C41H43O22, charge -1; SMILES O=C(/C=C/c1ccc(O)cc1)OC[C@H]1O[C@@H](OC[C@H]2O[C@@H](Oc3cc4c([O-])cc([O-])cc4[o+]c3-c3ccc(O)c(O)c3)[C@H](O[C@@H]3OC[C@@H](O)[C@H](O)[C@H]3O)[C@@H](O)[C@H]2O)[C@H](O)[C@@H](O)[C@@H]1O
- beta-D-glucose [β-D-glucose]: CHEBI:15903; formula C6H12O6, charge 0; SMILES OC[C@H]1O[C@@H](O)[C@H](O)[C@@H](O)[C@@H]1O
- H(+) [hydron]: CHEBI:15378; formula H, charge 1; SMILES [H+]
Reaction SMILES (left to right): [O-]C1=C2C=C(O[C@@H]3O[C@H](CO[C@@H]4O[C@H](CO)[C@@H](O)[C@H](O)[C@H]4O)[C@H](O)[C@H](O)[C@H]3O[C@@H]3OC[C@@H](O)[C@H](O)[C@H]3O)C(C3=CC(O)=C(O)C=C3)=[O+]C2=CC(O)=C1.O=C(/C=C/C1=CC=C(O)C=C1)O[C@@H]1O[C@H](CO)[C@@H](O)[C@H](O)[C@H]1O>>O=C(/C=C/C1=CC=C(O)C=C1)OC[C@H]1O[C@@H](OC[C@H]2O[C@@H](OC3=CC4=C([O-])C=C([O-])C=C4[O+]=C3C3=CC(O)=C(O)C=C3)[C@H](O[C@@H]3OC[C@@H](O)[C@H](O)[C@H]3O)[C@@H](O)[C@H]2O)[C@H](O)[C@@H](O)[C@@H]1O.OC[C@H]1O[C@@H](O)[C@H](O)[C@@H](O)[C@@H]1O.[H+]
Status: approved, chemically balanced.
Cross-references: MetaCyc RXN-13962; KEGG R10236
Comment: Published in: Glasgen, W.E. and Seitz, H.U. Acylation of anthocyanins with hydroxycinnamic acids via 1-O-acylglucosides by protein preparations from cell cultures of Daucus carota L. Planta 186 (1992) 582-585.
